MNXR169347: reaction in the MetaNetX namespace

Reaction: reduced [flavodoxin] (MNXM1090175) + dTDP-4-dehydro-2,6-dideoxy-alpha-D-glucose (MNXM5728) = oxidized [flavodoxin] (MNXM1090176) + dTDP-4-dehydro-2,3,6-trideoxy-alpha-D-hexopyranose (MNXM7332) + H2O (WATER)
Not balanced or not checked.
Compounds:
- reduced [flavodoxin] (MNXM1090175; rheaG:10622)
- dTDP-4-dehydro-2,6-dideoxy-alpha-D-glucose (MNXM5728; chebi:84537), C16H22N2O14P2, charge -2, SMILES CC1=CN([C@H]2C[C@H](O)[C@@H](COP(=O)([O-])OP(=O)([O-])O[C@@H]3C[C@@H](O)C(=O)[C@@H](C)O3)O2)C(=O)NC1=O
- oxidized [flavodoxin] (MNXM1090176; rheaG:10623)
- dTDP-4-dehydro-2,3,6-trideoxy-alpha-D-hexopyranose (MNXM7332; chebi:90944), C16H22N2O13P2, charge -2, SMILES CC1=CN([C@H]2C[C@H](O)[C@@H](COP(=O)([O-])OP(=O)([O-])O[C@@H]3CCC(=O)[C@@H](C)O3)O2)C(=O)NC1=O
- H2O (WATER; mnx:WATER), H2O, charge 0, SMILES [H]O[H]

The same reaction in each source database:
- Rhea 49224: dTDP-4-dehydro-2,6-dideoxy-alpha-D-glucose + reduced [flavodoxin] = dTDP-4-dehydro-2,3,6-trideoxy-alpha-D-hexopyranose + oxidized [flavodoxin] + H2O + H(+)
